Protein: MTSS1 (MTSS I-BAR domain containing 1)
Species: Homo sapiens
Database: PhosphoSitePlus regulatory sites
Protein type: Adaptor/scaffold; Motility/polarity/chemotaxis; Tumor suppressor
UniProt: O43312

Modified sites with a known effect (1):
- S322 phosphorylation: SSVSSHDsGFISQDA | function: protein degradation; molecular association, regulation; ubiquitination | process: cell motility, induced; cell growth, induced | protein binding: BTRC (induced) | PMID 24318128
